propanethial S-oxide biosynthesis

Source: MetaCyc pathway diagram

Processes:
1. H2O + glutathione + methylacrylyl-CoA => H+ + 2-(glutathion-S-yl)-2-carboxypropane + coenzyme A
2. H2O + 2-(glutathion-S-yl)-2-carboxypropane => γ-L-glutamyl-(S)-2-carboxypropyl-L-cysteine + gly
3. γ-L-glutamyl-(S)-2-carboxypropyl-L-cysteine => γ-L-glutamyl-(S)-trans-1-propenyl-L-cysteine + formate
4. γ-L-glutamyl-(S)-trans-1-propenyl-L-cysteine + H2O => S-trans-1-propenyl-L-cysteine + glu
5. H2O + O2 + S-trans-1-propenyl-L-cysteine => hydrogen peroxide + (+)-trans-isoalliin
6. (+)-trans-isoalliin => 2-aminoprop-2-enoate + (E) 1-propenylsulfenate
   catalysed by: alliinase; alliin lyase
7. H2O + 2-aminoprop-2-enoate => pyruvate + ammonium
8. (E) 1-propenylsulfenate => (Z)-propanethial S-oxide
   catalysed by: Lfs
9. 2 (E) 1-propenylsulfenate => thiosulfinate + H2O

Identifier: PWY-5707
